Reaction: ATP + L-Serine <-> Diphosphate + (L-Seryl)adenylate (SABIO-RK)
MetaNetX Reaction: MNXR146408
Rhea Reaction: 28570
MetaCyc Reaction: ENTF-RXN

Aspergillus fumigatus: Acid--amino-acid ligases (peptide synthases) (EC 6.3.2), gliP (Q4WMJ7). Source: GliP, a multimodular nonribosomal peptide synthetase in Aspergillus fumigatus, makes the diketopiperazine scaffold of gliotoxin (PMID 17154540).
  - L-Serine + ATP => Diphosphate + (L-Seryl)adenylate; rate law Michaelis-Menten; recombinant; pH 7.5, 22 °C; concentration(unknown compound) 1e-07 M, kcat 4 ± 0.3333 s^-1, concentration(ATP) 0.005 M, concentration(L-Serine) 5e-05 to 0.017 M, Km(L-Serine) 4e-05 ± 4e-06 M